Reaction: 2-hydroxyestrone-1-S-glutathione = glutathione + Estrone-2,3-quinone
Mass and charge balanced.

The same reaction in each source database:
- BiGG: 2-hydroxyestrone-1-S-glutathione = Reduced glutathione + Estrone-2,3-quinone
- BiGG: 2-hydroxyestrone-1-S-glutathione = Estrone-2,3-quinone + Reduced glutathione
- VMH: Reduced glutathione + estrone-2,3-quinone => 2-hydroxyestrone-1-S-glutathione

Names: RE1815

Source identifiers: BiGG RE1815C, BiGG RE1815M, BiGG RE1815R, BiGG RE1815X, VMH RE1815C, VMH RE1815M, VMH RE1815R, VMH RE1815X
MetaNetX MNXR103548
